# PerR regulon

Organism: Macrococcus caseolyticus JCSC5402
Source: RegPrecise 3
Regulator type: Transcription factor
Regulation mode: repressor
Size: 14 genes in 7 operons
Method: comparative genomics reconstruction; positions are relative to the first gene's start codon

Regulated operons:
Operon sufC-sufD-sufS-nifU-sufB
  Site: TTAAAATTATTATAA at -57 (score 5.7)
  sufC (MCCL_0542): ABC transporter, ATP-binding protein involved in Fe-S cluster formation YurY
  sufD (MCCL_0543): hypothetical protein
  sufS (MCCL_0544): hypothetical protein
  nifU (MCCL_0545): nitrogen fixation protein NifU
  sufB (MCCL_0546): FeS assembly protein SufB
Operon perR
  Site: ATAGAATTACTATAA at -33 (score 4.8)
  perR (MCCL_1591): peroxide-responsive repressor PerR
Operon katA
  Sites: TTATAATAATTATCA at -46 (score 5.4); AAATAATTATTATAA at -29 (score 5.4)
  katA (MCCL_0056): catalase
Operon hemE-hemH-hemY
  Site: TAATAGTTATTCTAA at -138 (score 5.1)
  hemE (MCCL_1550): uroporphyrinogen-III decarboxylase
  hemH (MCCL_1549): ferrochelatase
  hemY (MCCL_1548): protoporphyrinogen oxidase
Operon fur
  Site: TAATAATTATTCTAA at -95 (score 5.6)
  fur (MCCL_1147): iron uptake regulatory protein Fur
Operon dps
  Sites: TTAGAATGATTATAA at -55 (score 5.6); TAATAATTAATATAA at -38 (score 5.2)
  dps (MCCL_1798): metalloregulation DNA-binding stress protein
Operon ahpC-ahpF
  Sites: TTGAAATAATTATAA at -125 (score 5.2); TTAGAATTATTCTAA at -52 (score 5.7)
  ahpC (MCCL_0098): alkyl hydroperoxide reductase subunit C
  ahpF (MCCL_0099): alkyl hydroperoxide reductase subunit F

Biological process: Oxidative stress response
Effector: Hydrogen peroxide; Manganese ion, (Mn2+); Iron ion, (Fe2+)
Regulator family: FUR
Regulator locus tag: MCCL_1591
Regulog: PerR - Staphylococcaceae
